EC 2.7.1.137: phosphatidylinositol 3-kinase (BRENDA) (part 1 of 10)
Reaction: ATP + 1-phosphatidyl-1D-myo-inositol = ADP + 1-phosphatidyl-1D-myo-inositol 3-phosphate
Class: Transferases > Transferring phosphorus-containing groups > Phosphotransferases with an alcohol group as acceptor
Synonyms: class 3 phosphatidylinositol 3-kinase vacuolar protein sorting 34, class I phosphoinositide 3-kinase, class III phosphatidylinositol 3-kinase, class III phosphoinositide 3-kinase, class III PI3K, HsC2-PI3K, hVps34, hVps34 PI 3-kinase, kinase (phosphorylating), phosphatidylinositol 3-, kinase, phosphatidylinositol 3- (phosphorylating), mammalian vacuolar protein sorting 34 homologue, More, p110a, p110delta I PI3K., p110g-related PI 3-kinase, p85/p110 phosphoinositide 3-kinase, p85/p110 type phosphatidylinositol kinase, p85a phosphoinositide 3-kinase, phosphatidyl-inositol-3-kinase, phosphatidylinositide 3-kinase, phosphatidylinositide 3-kinase C2alpha, phosphatidylinositol 3 kinase, phosphatidylinositol 3'-kinase, phosphatidylinositol 3-kinase, phosphoinositide 3'-kinase, phosphoinositide 3-kinase, phosphoinositide 3-kinase Dp110, phosphoinositide 3-kinase gamma, phosphoinositide-3-kinase, PI 3-K, PI 3-kinase, PI-3-K, PI-3K, PI3 K, PI3 kinase, PI3-K, PI3-K-related protein MEC1, PI3-kinase, PI3K, PI3K type III, PI3Kalpha, PI3Kbeta, PI3Kgamma, PI3K_59F, PI3K_68D, PIK3, PIK3C3, protein sorting mutant 34 protein, PtdIns 3'-kinase, PtdIns 3-kinase, PtdIns 3-kinase vacuolar protein sorting 34, receptor-linked phosphatidylinositol 3-kinase, TcVps34, type III phosphatidylinositol 3-kinase, VPS34, Vps34p
KEGG pathways: Inositol phosphate metabolism
MetaCyc pathways: 3-phosphoinositide biosynthesis

Protein in Homo sapiens: PIK3CD (O00329) [Vanhaesebroeck 1997, Chantry 1997]; enzyme form PI3K-C2a and PI3K-C2b [Arcaro 2000]; PIK3C2B (O00750) (class II phosphoinositide 3-kinase, PI 3-kinase C2b) [Arcaro 1998]; studied in [Axelsson 2000, Bavelloni 1999, Baynes 2000, Beckwith 1996, Blondeau 2000, Dadi 1994, Domin 1997, Hardy 2000, Hauert 2002, Herrera-Velit 1996, Knall 1996, Krymskaya 1999, Liang 1996, Marshall 2002, Pellegatta 1998, Phillips 1998, Rondinone 2000, Volinia 1995, Yu 1999, Zhou 2001, Zini 1996, Srivastava 2005, Jones 2005, Curnock 2003, Zhang 2006]; studied in [Zeng 2006, Howlett 2006, Vogt 2007, Xing 2008, von Vietinghoff 2007, Liu 2008, Tamburini 2008, Terragni 2008, Opel 2008, Schnell 2008, Kawaguchi 2007, Qureshi 2007, Sabnis 2007, Uchida 2007, Iwase 2007, Pan 2007, Tsoyi 2008, Tzatsos 2007, Havasi 2008, Lindemann 2008, Mostefai 2008, Popa-Nita 2007, Ren 2007, Ito 2007, Howes 2007]; studied in [Maira 2008, Shen 2007, Wang 2007, Xie 2008, Mitchell 2007, Ding 2008, Liu 2010, Batra-Safferling 2009, Wu 2009, Sarveswaran 2009, Eichhorn 2008, Montenegro 2009, Kang 2010, Rivard 2009, Kinoshita 2008, Wang 2009, Scholl 2008, McLaughlin 2008, Lau 2008, Ayral-Kaloustian 2009, Pereira 2008, Fernandes 2009, Hu 2008, Akashi 2009, Marwick 2010]; studied in [Chan 2009, Karam 2012, Wu 2010b, Burrows 2016]; PIK3CG (P48736) [Stoyanov 1995]; PIK3C2B (O00750) [Brown 1997]; PIK3CB (P42338) [McWhirter 1993]; PIK3C2G (O75747) [Rozycka 1998]; PIK3CA (P42336) [Stirdivant 1997, Volinia 1994]; isozyme alpha [Alaimo 2005]; class I isozymes [Anderson 2003]; class Ia phosphoinositide 3-kinase isozymes alpha, beta, gamma, and delta [Meier 2004]; PIK3C3 (Q8NEB9) [Johnson 2006, Venkatareddy 2016, Backer 2016]; clinical samples from Schwedish patients [Baryawno 2010]; gene PIK3CA encoding the catalytic subunit p110alpha of PI3K [Zhao 2010]; ATG14 (Q6ZNE5), UVRAG (Q9P2Y5) (Vps34, p150, Beclin 1, Atg14, and UVRAG form two distinct class III phosphatidylinositol 3-kinase complexes; ATG14 (Q6ZNE5): Atg14; Vps34, p150, Beclin 1, Atg14, and UVRAG form two distinct class III phosphatidylinositol 3-kinase complexes; UVRAG (Q9P2Y5): UVRAG; Vps34, p150, Beclin 1, Atg14, and UVRAG form two distinct class III phosphatidylinositol 3-kinase complexes) [Itakura 2008]; PIK3C3 (Q8NEB9) (catalytic subunit type 3) [Zheng 2010]; PIK3R2 (O00459) (gene PIK3R2) [Mirzaa 2015]
Natural substrates and products in Homo sapiens: class II PI3K enzymes may contribute to the generation of 3'-phosphoinositides following the activation of polypeptide growth factor receptors in vivo and thus mediate certain aspects of their biological activity [Arcaro 2000]; plays a central part in the mediation of insulin-stimulated glucose disposal [Baynes 2000]; activation of PI3K is a critical component of the anti-Ig-initiated signaling cascade that leads to growth inhibition of human B lymphoma cells [Beckwith 1996]; myotubularin, a phosphatase deficient in myotubular myopathy, may decrease PI3P levels by down-regulating PI3K activity and by directly degrading PI3P [Blondeau 2000]; phosphatidylinositol 3-kinase-mediated signaling in the immune system [Chantry 1997]; activation of phosphatidylinositol-3 kinase by ligation of the interleukin-7 receptor is dependent on protein tyrosine kinase activity, activation is dependent on the phosphorylation event of p85 [Dadi 1994]; the enzyme is implicated in the control of breast cancer cell growth by free fatty acids and may provide a link between fat and cancer [Hardy 2000]; important functional role of phosphatidylinositol 3-kinase in motile responses of HL-60 cells [Hauert 2002]; monocytes respond to LPS with the rapid activation of PI 3-kinase, resulting in transient increases in levels of PtdIns 3,4,5-P3. This process is CD14 dependent and involves the physiological association of PI 3-kinase with activated p53/56lyn [Herrera-Velit 1996]; role for phosphatidylinositol 3-kinase in the activation of Raf kinases in G protein-coupled receptor systems in human neutrophils [Knall 1996]; TAPP1 and TAPP2 are direct targets of PI3K signaling [Marshall 2002]; enzyme may represent a common pathway of integrin and adhesiveness regulation in leukocytes [Pellegatta 1998]; enzyme is involved in the signaling pathways regulating cell growth by virtue of its activation in response to various mitogenic stimuli [Phillips 1998]; IL-10 inhibits apoptosis of promyeloid cells by activating insulin receptor substrate-2 and phosphatidylinositol 3'-kinase [Zhou 2001]; mitogenic signal transduction pathway mediated by P13K is dependent upon the enzymatic activity of the p110 alpha subunit of P13K [Stirdivant 1997]; ATP + phosphatidylinositol-4,5-bisphosphate -> ADP + phosphatidylinositol-3,4,5-trisphosphate (synthesis of a second messenger, enzyme is involved in several cellular signaling processes important for cell growth and survival, cell differentiation and motility) [Alaimo 2005]

References:
[Vanhaesebroeck 1997] Vanhaesebroeck, B.; Welham, M.J.; Kotani, K.; Stein, R.; Warne, P.H.; Zvelebil, M.J.; Higashi, K.; Volinia, S.; Downward, J.; Waterfield, M.D. P110delta, a novel phosphoinositide 3-kinase in leukocytes (1997), Proc. Natl. Acad. Sci. USA, 94, 4330-4335.
[Arcaro 2000] Arcaro, A.; Zvelebil, M.J.; Wallasch, C.; Ullrich, A.; Waterfield, M.D.; Domin, J. Class II phosphoinositide 3-kinases are downstream targets of activated polypeptide growth factor receptors (2000), Mol. Cell. Biol., 20, 3817-3830.
[Arcaro 1998] Arcaro, A.; Volinia, S.; Zvelebil, M.J.; Stein, R.; Watton, S.J.; Layton, M.J.; Gout, I.; Ahmadi, K.; Downward, J.; Waterfield, M.D. Human phosphoinositide 3-kinase C2b, the role of calcium and the C2 domain in enzyme activity (1998), J. Biol. Chem., 273, 33082-33090.
[Axelsson 2000] Axelsson, L.; Hellberg, C.; Melander, F.; Smith, D.; Zheng, L.; Andersson, T. Clustering of b2-Integrins on Human Neutrophils Activates Dual Signaling Pathways to PtdIns 3-Kinase (2000), Exp. Cell Res., 256, 257-263.
[Bavelloni 1999] Bavelloni, A.; Santi, S.; Sirri, A.; Riccio, M.; Faenza, I.; Zini, N.; Cecchi, S.; Ferri, A.; Auron, P.; Maraldi, N.M.; Marmiroli, S. Phosphatidylinositol 3-kinase translocation to the nucleus is induced by interleukin 1 and prevented by mutation of interleukin 1 receptor in human osteosarcoma Saos-2 cells (1999), J. Cell Sci., 112, 631-640.
[Baynes 2000] Baynes, K.C.R.; Beeton, C.A.; Panayotou, G.; Stein, R.; Soos, M.; Hansen, T.; Simpson, H.; O'Rahilly, S.; Shepherd, P.R.; Whitehead, J.P. Natural variants of human p85a phosphoinositide 3-kinase in severe insulin resistance: a novel variant with impaired insulin-stimulated lipid kinase activity (2000), Diabetologia, 43, 321-331.
[Beckwith 1996] Beckwith, M.; Fenton, R.G.; Katona, I.M.; Longo, D.L. Phosphatidylinositol-3-kinase activity is required for the anti-Ig-mediated growth inhibition of a human b-lymphoma cell line (1996), Blood, 87, 202-210.
[Blondeau 2000] Blondeau, F.; Laporte, J.; Bodin, S.; Superti-Furga, G.; Payrastre, B.; Mandel, J.L. Myotubularin, a phosphatase deficient in myotubular myopathy, acts on phosphatidylinositol 3-kinase and phosphatidylinositol 3-phosphate pathway (2000), Hum. Mol. Genet., 9, 2223-2229.
[Chantry 1997] Chantry, D.; Vojtek, A.; Kashishian, A.; Holtzman, D.A.; Wood, C.; Gray, P.W.; Cooper, J.A.; Hoekstra, M.F. p110delta, a novel phosphatidylinositol 3-kinase catalytic subunit that associates with p85 and is expressed predominantly in leukocytes (1997), J. Biol. Chem., 272, 19236-19241.
[Dadi 1994] Dadi, H.; Ke, S.; Roifman, C.M. Activation of phosphatidylinositol-3 kinase by ligation of the interleukin-7 receptor is dependent on protein tyrosine kinase activity (1994), Blood, 84, 1579-1586.
[Domin 1997] Domin, J.; Pages, F.; Volinia, S.; Rittenhouse, S.E.; Zvelebil, M.J.; Stein, R.C.; Waterfield, M.D. Cloning of a human phosphoinositide 3-kinase with a C2 domain that displays reduced sensitivity to the inhibitor wortmannin (1997), Biochem. J., 326, 139-147.
[Hardy 2000] Hardy, S.; Langelier, Y.; Prentki, M. Oleate activates phosphatidylinositol 3-kinase and promotes proliferation and reduces apoptosis of MDA-MB-231 breast cancer cells, whereas palmitate has opposite effects (2000), Cancer Res., 60, 6353-6358.
[Hauert 2002] Hauert, A.B.; Martinelli, S.; Marone, C.; Niggli, V. Differentiated HL-60 cells are a valid model system for the analysis of human neutrophil migration and chemotaxis (2002), Int. J. Biochem. Cell Biol., 34, 838-854.
[Herrera-Velit 1996] Herrera-Velit, P.; Reiner, N.E. Bacterial lipopolysaccharide induces the association and coordinate activation of p53/56lyn and phosphatidylinositol 3-kinase in human monocytes (1996), J. Immunol., 156, 1157-1165.
[Knall 1996] Knall, C.; Young, S.; Nick, J.A.; Buhl, A.M.; Worthen, G.S.; Johnson, G.L. Interleukin-8 regulation of the Ras/Raf/mitogen-activated protein kinase pathway in human neutrophils (1996), J. Biol. Chem., 271, 2832-2838.
[Krymskaya 1999] Krymskaya, V.P.; Hoffman, R.; Eszterhas, A.; Kane, S.; Ciocca, V.; Panettieri, R.A., Jr. EGF activates ErbB-2 and stimulates phosphatidylinositol 3-kinase in human airway smooth muscle cells (1999), Am. J. Physiol., 276, L246-L255.
[Liang 1996] Liang, J.; Chen, J.K.; Schreiber, S.L.; Clardy, J. Crystal structure of PI3K SH3 domain at 2.0.ANG. resolution (1996), J. Mol. Biol., 257, 632-643.
[Marshall 2002] Marshall, A.J.; Krahn, A.K.; Ma, K.; Duronio, V.; Hou, S. TAPP1 and TAPP2 are targets of phosphatidylinositol 3-kinase signaling in B cells: sustained plasma membrane recruitment triggered by the B-cell antigen receptor (2002), Mol. Cell. Biol., 22, 5479-5491.
[Pellegatta 1998] Pellegatta, F.; Chierchia, S.L.; Zocchi, M.R. Functional association of platelet endothelial cell adhesion molecule-1 and phosphoinositide 3-kinase in human neutrophils (1998), J. Biol. Chem., 273, 27768-27771.
[Phillips 1998] Phillips, W.A.; St.Clair, F.; Munday, A.D.; Thomas, R.J.S.; Mitchell, C.A. Increased levels of phosphatidylinositol 3-kinase activity in colorectal tumors (1998), Cancer, 83, 41-47.
[Rondinone 2000] Rondinone, C.M.; Carvalho, E.; Rahn, T.; Manganiello, V.C.; Degerman, E.; Smith, U.P. Phosphorylation of PDE3B by phosphatidylinositol 3-kinase associated with the insulin receptor (2000), J. Biol. Chem., 275, 10093-10098.
[Stoyanov 1995] Stoyanov, B.; Volinia, S.; Hanck, T.; Rubio, I.; Loubtchenkov, M.; Malek, D.; Stoyanova, S.; Vanhaesebroeck, B.; Dhand, R.; et al. Cloning and characterization of a G protein-activated human phosphoinositide-3 kinase (1995), Science, 269, 690-693.
[Volinia 1995] Volinia, S.; Dhand, R.; Vanhaesebroeck, B.; MacDougall, L.; Stein, R.; Zvelebil, M.J.; Domin, J.; Panaretou, C.; Waterfield, M.D. A human phosphatidylinositol 3-kinase complex related to the yeast Vps34p-Vps15p protein sorting system (1995), EMBO J., 14, 3339-3348.
[Yu 1999] Yu, Y.; Sato, J.D. MAP kinases, phosphatidylinositol 3-kinase, and p70 S6 kinase mediate the mitogenic response of human endothelial cells to vascular endothelial growth factor (1999), J. Cell. Physiol., 178, 235-246.
[Zhou 2001] Zhou, J.H.; Broussard, S.R.; Strle, K.; Freund, G.G.; Johnson, R.W.; Dantzer, R.; Kelley, K.W. IL-10 inhibits apoptosis of promyeloid cells by activating insulin receptor substrate-2 and phosphatidylinositol 3'-kinase (2001), J. Immunol., 167, 4436-4442.
[Zini 1996] Zini, N.; Ognibene, A.; Bavelloni, A.; Santi, S.; Sabatelli, P.; Baldini, N.; Scotlandi, K.; Serra, M.; Maraldi, N.M. Cytoplasmic and nuclear localization sites of phosphatidylinositol 3-kinase in human osteosarcoma sensitive and multidrug-resistant Saos-2 cells (1996), Histochem. Cell Biol., 106, 457-464.
[Brown 1997] Brown, R.A.; Ho, L.K.; Weber-Hall, S.J.; Shipley, J.M.; Fry, M.J. Identification and cDNA cloning of a novel mammalian C2 domain-containing phosphoinositide 3-kinase, HsC2-PI3K (1997), Biochem. Biophys. Res. Commun., 233, 537-544.
[McWhirter 1993] McWhirter, J.R.; Galasso, D.L.; Wang, J.Y. A coiled-coil oligomerization domain of Bcr is essential for the transforming function of Bcr-Abl oncoproteins (1993), Mol. Cell. Biol., 13, 7587-7595.
[Rozycka 1998] Rozycka, M.; Lu, Y.J.; Brown, R.A.; Lau, M.R.; Shipley, J.M.; Fry, M.J. cDNA cloning of a third human C2-domain-containing class II phosphoinositide 3-kinase, PI3K-C2gamma, and chromosomal assignment of this gene (PIK3C2G) to 12p12 (1998), Genomics, 54, 569-574.
[Stirdivant 1997] Stirdivant, S.M.; Ahern, J.; Conroy, R.R.; Barnett, S.F.; Ledder, L.M.; Oliff, A.; Heimbrook, D.C. Cloning and mutagenesis of the p110 alpha subunit of human phosphoinositide 3'-hydroxykinase (1997), Bioorg. Med. Chem., 5, 65-74.
[Volinia 1994] Volinia, S.; Hiles, I.; Ormondroyd, E.; Nizetic, D.; Antonacci, R.; Rocchi, M.; Waterfield, M.D. Molecular cloning, cDNA sequence, and chromosomal localization of the human phosphatidylinositol 3-kinase p110 alpha (PIK3CA) gene (1994), Genomics, 24, 472-477.
[Srivastava 2005] Srivastava, R.; Ratheesh, A.; Gude, R.K.; Rao, K.V.K.; Panda, D.; Subrahmanyam, G. Resveratrol inhibits type II phosphatidylinositol 4-kinase: A key component in pathways of phosphoinositide turn over (2005), Biochem. Pharmacol., 70, 1048-1055.
[Alaimo 2005] Alaimo, P.J.; Knight, Z.A.; Shokat, K.M. Targeting the gatekeeper residue in phosphoinositide 3-kinases (2005), Bioorg. Med. Chem., 13, 2825-2836.
[Jones 2005] Jones, D.R.; Paneda, C.; Villar, A.V.; Alonso, A.; Goni, F.M.; Butikofer, P.; Brodbeck, U.; Shepherd, P.R.; Varela-Nieto, I. Phosphorylation of glycosyl-phosphatidylinositol by phosphatidylinositol 3-kinase changes its properties as a substrate for phospholipases (2005), FEBS Lett., 579, 59-65.
[Anderson 2003] Anderson, K.E.; Jackson, S.P. Class I phosphoinositide 3-kinases (2003), Int. J. Biochem. Cell Biol., 35, 1028-1033.
[Curnock 2003] Curnock, A.P.; Ward, S.G. Development and characterization of tetracycline-regulated phosphoinositide 3-kinase mutants: assessing the role of multiple phosphoinositide 3-kinases in chemokine signaling (2003), J. Immunol. Methods, 273, 29-41.
[Meier 2004] Meier, T.I.; Cook, J.A.; Thomas, J.E.; Radding, J.A.; Horn, C.; Lingaraj, T.; Smith, M.C. Cloning, expression, purification, and characterization of the human Class Ia phosphoinositide 3-kinase isoforms (2004), Protein Expr. Purif., 35, 218-224.
[Zhang 2006] Zhang, X.; Mi, J.; Wetsel, W.C.; Davidson, C.; Xiong, X.; Chen, Q.; Ellinwood, E.H.; Lee, T.H. PI3 kinase is involved in cocaine behavioral sensitization and its reversal with brain area specificity (2006), Biochem. Biophys. Res. Commun., 340, 1144-1150.
[Johnson 2006] Johnson, E.E.; Overmeyer, J.H.; Gunning, W.T.; Maltese, W.A. Gene silencing reveals a specific function of hVps34 phosphatidylinositol 3-kinase in late versus early endosomes (2006), J. Cell Sci., 119, 1219-1232.
[Zeng 2006] Zeng, X.; Overmeyer, J.H.; Maltese, W.A. Functional specificity of the mammalian Beclin-Vps34 PI 3-kinase complex in macroautophagy versus endocytosis and lysosomal enzyme trafficking (2006), J. Cell Sci., 119, 259-270.
[Howlett 2006] Howlett, K.F.; Sakamoto, K.; Yu, H.; Goodyear, L.J.; Hargreaves, M. Insulin-stimulated insulin receptor substrate-2-associated phosphatidylinositol 3-kinase activity is enhanced in human skeletal muscle after exercise (2006), Metab. Clin. Exp., 55, 1046-1052.
[Vogt 2007] Vogt, P.K.; Kang, S.; Elsliger, M.A.; Gymnopoulos, M. Cancer-specific mutations in phosphatidylinositol 3-kinase (2007), Trends Biochem. Sci., 32, 342-349.
[Xing 2008] Xing, C.; Zhu, B.; Liu, H.; Yao, H.; Zhang, L. Class I phosphatidylinositol 3-kinase inhibitor LY294002 activates autophagy and induces apoptosis through p53 pathway in gastric cancer cell line SGC7901 (2008), Acta Biochim. Biophys. Sin. (Shanghai), 40, 194-201.
[von Vietinghoff 2007] von Vietinghoff, S.; Choi, M.; Rolle, S.; Luft, F.C.; Kettritz, R. Febrile temperatures control antineutrophil cytoplasmic autoantibody-induced neutrophil activation via inhibition of phosphatidylinositol 3-kinase/Akt (2007), Arthritis Rheum., 56, 3149-3158.
[Liu 2008] Liu, P.; Xu, B.; Li, J.; Lu, H. LY294002 inhibits leukemia cell invasion and migration through early growth response gene 1 induction independent of phosphatidylinositol 3-kinase-Akt pathway (2008), Biochem. Biophys. Res. Commun., 377, 187-190.
[Tamburini 2008] Tamburini, J.; Chapuis, N.; Bardet, V.; Park, S.; Sujobert, P.; Willems, L.; Ifrah, N.; Dreyfus, F.; Mayeux, P.; Lacombe, C.; Bouscary, D. Mammalian target of rapamycin (mTOR) inhibition activates phosphatidylinositol 3-kinase/Akt by up-regulating insulin-like growth factor-1 receptor signaling in acute myeloid leukemia: rationale for therapeutic inhibition of both pathways (2008), Blood, 111, 379-382.
[Terragni 2008] Terragni, J.; Graham, J.R.; Adams, K.W.; Schaffer, M.E.; Tullai, J.W.; Cooper, G.M. Phosphatidylinositol 3-kinase signaling in proliferating cells maintains an anti-apoptotic transcriptional program mediated by inhibition of FOXO and non-canonical activation of NFkappaB transcription factors (2008), BMC Cell Biol., 9, 6.
[Opel 2008] Opel, D.; Westhoff, M.A.; Bender, A.; Braun, V.; Debatin, K.M.; Fulda, S. Phosphatidylinositol 3-kinase inhibition broadly sensitizes glioblastoma cells to death receptor- and drug-induced apoptosis (2008), Cancer Res., 68, 6271-6280.
[Schnell 2008] Schnell, C.R.; Stauffer, F.; Allegrini, P.R.; OReilly, T.; McSheehy, P.M.; Dartois, C.; Stumm, M.; Cozens, R.; Littlewood-Evans, A.; Garcia-Echeverria, C.; Maira, S.M. Effects of the dual phosphatidylinositol 3-kinase/mammalian target of rapamycin inhibitor NVP-BEZ235 on the tumor vasculature: implications for clinical imaging (2008), Cancer Res., 68, 6598-6607.
[Kawaguchi 2007] Kawaguchi, W.; Itamochi, H.; Kigawa, J.; Kanamori, Y.; Oishi, T.; Shimada, M.; Sato, S.; Shimogai, R.; Sato, S.; Terakawa, N. Simultaneous inhibition of the mitogen-activated protein kinase kinase and phosphatidylinositol 3-kinase pathways enhances sensitivity to paclitaxel in ovarian carcinoma (2007), Cancer Sci., 98, 2002-2008.
[Qureshi 2007] Qureshi, H.Y.; Ahmad, R.; Sylvester, J.; Zafarullah, M. Requirement of phosphatidylinositol 3-kinase/Akt signaling pathway for regulation of tissue inhibitor of metalloproteinases-3 gene expression by TGF-beta in human chondrocytes (2007), Cell. Signal., 19, 1643-1651.
[Sabnis 2007] Sabnis, G.; Goloubeva, O.; Jelovac, D.; Schayowitz, A.; Brodie, A. Inhibition of the phosphatidylinositol 3-kinase/Akt pathway improves response of long-term estrogen-deprived breast cancer xenografts to antiestrogens (2007), Clin. Cancer Res., 13, 2751-2757.
[Uchida 2007] Uchida, M.; Iwase, M.; Takaoka, S.; Yoshiba, S.; Kondo, G.; Watanabe, H.; Ohashi, M.; Nagumo, M.; Shintani, S. Enhanced susceptibility to tumor necrosis factor-related apoptosis-inducing ligand-mediated apoptosis in oral squamous cell carcinoma cells treated with phosphatidylinositol 3-kinase inhibitors (2007), Int. J. Oncol., 30, 1163-1171.
[Iwase 2007] Iwase, M.; Yoshiba, S.; Uchid, M.; Takaoka, S.; Kurihara, Y.; Ito, D.; Hatori, M.; Shintani, S. Enhanced susceptibility to apoptosis of oral squamous cell carcinoma cells subjected to combined treatment with anticancer drugs and phosphatidylinositol 3-kinase inhibitors (2007), Int. J. Oncol., 31, 1141-1147.
[Pan 2007] Pan, M.H.; Lin, C.C.; Lin, J.K.; Chen, W.J. Tea polyphenol (-)-epigallocatechin 3-gallate suppresses heregulin-beta1-induced fatty acid synthase expression in human breast cancer cells by inhibiting phosphatidylinositol 3-kinase/Akt and mitogen-activated protein kinase cascade signaling (2007), J. Agric. Food Chem., 55, 5030-5037.
[Tsoyi 2008] Tsoyi, K.; Park, H.B.; Kim, Y.M.; Chung, J.I.; Shin, S.C.; Lee, W.S.; Seo, H.G.; Lee, J.H.; Chang, K.C.; Kim, H.J. Anthocyanins from black soybean seed coats inhibit UVB-induced inflammatory cylooxygenase-2 gene expression and PGE2 production through regulation of the nuclear factor-kappaB and phosphatidylinositol 3-kinase/Akt pathway (2008), J. Agric. Food Chem., 56, 8969-8974.
[Tzatsos 2007] Tzatsos, A.; Tsichlis, P.N. Energy depletion inhibits phosphatidylinositol 3-kinase/Akt signaling and induces apoptosis via AMP-activated protein kinase-dependent phosphorylation of IRS-1 at Ser-794 (2007), J. Biol. Chem., 282, 18069-18082.
[Havasi 2008] Havasi, A.; Li, Z.; Wang, Z.; Martin, J.L.; Botla, V.; Ruchalski, K.; Schwartz, J.H.; Borkan, S.C. Hsp27 inhibits Bax activation and apoptosis via a phosphatidylinositol 3-kinase-dependent mechanism (2008), J. Biol. Chem., 283, 12305-12313.
[Lindemann 2008] Lindemann, M.J.; Hu, Z.; Benczik, M.; Liu, K.D.; Gaffen, S.L. Differential regulation of the IL-17 receptor by gammac cytokines: inhibitory signaling by the phosphatidylinositol 3-kinase pathway (2008), J. Biol. Chem., 283, 14100-14108.
[Mostefai 2008] Mostefai, H.A.; Agouni, A.; Carusio, N.; Mastronardi, M.L.; Heymes, C.; Henrion, D.; Andriantsitohaina, R.; Martinez, M.C. Phosphatidylinositol 3-kinase and xanthine oxidase regulate nitric oxide and reactive oxygen species productions by apoptotic lymphocyte microparticles in endothelial cells (2008), J. Immunol., 180, 5028-5035.
[Popa-Nita 2007] Popa-Nita, O.; Rollet-Labelle, E.; Thibault, N.; Gilbert, C.; Bourgoin, S.G.; Naccache, P.H. Crystal-induced neutrophil activation. IX. Syk-dependent activation of class Ia phosphatidylinositol 3-kinase (2007), J. Leukoc. Biol., 82, 763-773.
[Ren 2007] Ren, M.; Guan, Q.; Zhong, X.; Gong, B.; Sun, Y.; Xin, W.; Guo, J.; Wang, H.; Gao, L.; Zhao, J. Phosphatidylinositol 3-kinase/nuclear factor-kappaB signaling pathway is involved in the regulation of IGF-I on Fas-associated death domain-like interleukin-1-converting enzyme-inhibitory protein expression in cultured FRTL thyroid cells (2007), J. Mol. Endocrinol., 38, 619-625.
[Ito 2007] Ito, K.; Caramori, G.; Adcock, I.M. Therapeutic potential of phosphatidylinositol 3-kinase inhibitors in inflammatory respiratory disease (2007), J. Pharmacol. Exp. Ther., 321, 1-8.
[Howes 2007] Howes, A.L.; Chiang, G.G.; Lang, E.S.; Ho, C.B.; Powis, G.; Vuori, K.; Abraham, R.T. The phosphatidylinositol 3-kinase inhibitor, PX-866, is a potent inhibitor of cancer cell motility and growth in three-dimensional cultures (2007), Mol. Cancer Ther., 6, 2505-2514.
[Maira 2008] Maira, S.M.; Stauffer, F.; Brueggen, J.; Furet, P.; Schnell, C.; Fritsch, C.; Brachmann, S.; Chene, P.; De Pover, A.; Schoemaker, K.; Fabbro, D.; Gabriel, D.; Simonen, M.; Murphy, L.; Finan, P.; Sellers, W.; Garcia-Echeverria, C. Identification and characterization of NVP-BEZ235, a new orally available dual phosphatidylinositol 3-kinase/mammalian target of rapamycin inhibitor with potent in vivo antitumor activity (2008), Mol. Cancer Ther., 7, 1851-1863.
[Shen 2007] Shen, J.; Jiang, J.; Wei, Y.; Zhou, L.; Liu, D.; Zhou, J.; Gu, J. Two specific inhibitors of the phosphatidylinositol 3-kinase LY294002 and wortmannin up-regulate beta1,4-galactosyltransferase I and thus sensitize SMMC-7721 human hepatocarcinoma cells to cycloheximide-induced apoptosis (2007), Mol. Cell. Biochem., 304, 361-367.
[Wang 2007] Wang, X.; Yue, P.; Chan, C.B.; Ye, K.; Ueda, T.; Watanabe-Fukunaga, R.; Fukunaga, R.; Fu, H.; Khuri, F.R.; Sun, S.Y. Inhibition of mammalian target of rapamycin induces phosphatidylinositol 3-kinase-dependent and Mnk-mediated eukaryotic translation initiation factor 4E phosphorylation (2007), Mol. Cell. Biol., 27, 7405-7413.
[Xie 2008] Xie, P.; Williams, D.S.; Atilla-Gokcumen, G.E.; Milk, L.; Xiao, M.; Smalley, K.S.; Herlyn, M.; Meggers, E.; Marmorstein, R. Structure-based design of an Organoruthenium phosphatidyl-inositol-3-kinase inhibitor reveals a switch governing lipid kinase potency and selectivity (2008), ACS Chem. Biol., 3, 305-316.
[Mitchell 2007] Mitchell, C.; Kabolizadeh, P.; Ryan, J.; Roberts, J.D.; Yacoub, A.; Curiel, D.T.; Fisher, P.B.; Hagan, M.P.; Farrell, N.P.; Grant, S.; Dent, P. Low-dose BBR3610 toxicity in colon cancer cells is p53-independent and enhanced by inhibition of epidermal growth factor receptor (ERBB1)-phosphatidyl inositol 3 kinase signaling (2007), Mol. Pharmacol., 72, 704-714.
[Ding 2008] Ding, Y.; Choi, K.J.; Kim, J.H.; Han, X.; Piao, Y.; Jeong, J.H.; Choe, W.; Kang, I.; Ha, J.; Forman, H.J.; Lee, J.; Yoon, K.S.; Kim, S.S. Endogenous hydrogen peroxide regulates glutathione redox via nuclear factor erythroid 2-related factor 2 downstream of phosphatidylinositol 3-kinase during muscle differentiation (2008), Am. J. Pathol., 172, 1529-1541.
[Liu 2010] Liu, H.; Li, H.; Guo, L.; Li, M.; Li, C.; Wang, S.; Jiang, W.; Liu, X.; McNutt, M.A.; Li, G. Mechanisms involved in phosphatidylinositol 3-kinase pathway mediated up-regulation of the mu opioid receptor in lymphocytes (2010), Biochem. Pharmacol., 79, 516-523.
[Batra-Safferling 2009] Batra-Safferling, R.; Granzin, J.; Moedder, S.; Hoffmann, S.; Willbold, D. Structural studies of the phosphatidylinositol 3-kinase (PI3K) SH3 domain in complex with a peptide ligand: role of the anchor residue in ligand binding (2009), Biol. Chem., 391, 33-42.
[Wu 2009] Wu, J.; Ding, W.G.; Matsuura, H.; Tsuji, K.; Zang, W.J.; Horie, M. Inhibitory actions of the phosphatidylinositol 3-kinase inhibitor LY294002 on the human Kv1.5 channel (2009), Br. J. Pharmacol., 156, 377-387.
[Sarveswaran 2009] Sarveswaran, S.; Myers, C.E.; Ghosh, J. MK591, a leukotriene biosynthesis inhibitor, induces apoptosis in prostate cancer cells: Synergistic action with LY294002, an inhibitor of phosphatidylinositol 3'-kinase (2009), Cancer Lett., 291, 167-176.
[Eichhorn 2008] Eichhorn, P.J.; Gili, M.; Scaltriti, M.; Serra, V.; Guzman, M.; Nijkamp, W.; Beijersbergen, R.L.; Valero, V.; Seoane, J.; Bernards, R.; Baselga, J. Phosphatidylinositol 3-kinase hyperactivation results in lapatinib resistance that is reversed by the mTOR/phosphatidylinositol 3-kinase inhibitor NVP-BEZ235 (2008), Cancer Res., 68, 9221-9230.
[Baryawno 2010] Baryawno, N.; Sveinbjoernsson, B.; Eksborg, S.; Chen, C.S.; Kogner, P.; Johnsen, J.I. Small-molecule inhibitors of phosphatidylinositol 3-kinase/Akt signaling inhibit Wnt/beta-catenin pathway cross-talk and suppress medulloblastoma growth (2010), Cancer Res., 70, 266-276.
[Zhao 2010] Zhao, L.; Vogt, P.K. Hot-spot mutations in p110alpha of phosphatidylinositol 3-kinase (PI3K): Differential interactions with the regulatory subunit p85 and with RAS (2010), Cell Cycle, 9, 596-600.
[Montenegro 2009] Montenegro, D.E.; Franklin, T.; Moscinski, L.C.; Zuckerman, K.S.; Hu, X.T. TGFbeta inhibits GM-CSF-induced phosphorylation of ERK and MEK in human myeloid leukaemia cell lines via inhibition of phosphatidylinositol 3-kinase (PI3-k) (2009), Cell Prolif., 42, 1-9.
[Kang 2010] Kang, M.H.; Kim, J.S.; Seo, J.E.; Oh, S.C.; Yoo, Y.A. BMP2 accelerates the motility and invasiveness of gastric cancer cells via activation of the phosphatidylinositol 3-kinase (PI3K)/Akt pathway (2010), Exp. Cell Res., 316, 24-37.
[Rivard 2009] Rivard, N. Phosphatidylinositol 3-kinase: a key regulator in adherens junction formation and function (2009), Front. Biosci., 14, 510-522.
[Kinoshita 2008] Kinoshita, H.; Matsuda, N.; Kaba, H.; Hatakeyama, N.; Azma, T.; Nakahata, K.; Kuroda, Y.; Tange, K.; Iranami, H.; Hatano, Y. Roles of phosphatidylinositol 3-kinase-Akt and NADPH oxidase in adenosine 5-triphosphate-sensitive K+ channel function impaired by high glucose in the human artery (2008), Hypertension, 52, 507-513.
[Wang 2009] Wang, J.; Rajput, A.; Kan, J.L.; Rose, R.; Liu, X.Q.; Kuropatwinski, K.; Hauser, J.; Beko, A.; Dominquez, I.; Sharratt, E.A.; Brattain, L.; Levea, C.; Sun, F.L.; Keane, D.M.; Gibson, N.W.; Brattain, M.G. Knockdown of Ron kinase inhibits mutant phosphatidylinositol 3-kinase and reduces metastasis in human colon carcinoma (2009), J. Biol. Chem., 284, 10912-10922.
[Scholl 2008] Scholl, S.; Bondeva, T.; Liu, Y.; Clement, J.H.; Hoeffken, K.; Wetzker, R. Additive effects of PI3-kinase and MAPK activities on NB4 cell granulocyte differentiation: potential role of phosphatidylinositol 3-kinase gamma (2008), J. Cancer Res. Clin. Oncol., 134, 861-872.
[McLaughlin 2008] McLaughlin, N.J.; Banerjee, A.; Khan, S.Y.; Lieber, J.L.; Kelher, M.R.; Gamboni-Robertson, F.; Sheppard, F.R.; Moore, E.E.; Mierau, G.W.; Elzi, D.J.; Silliman, C.C. Platelet-activating factor-mediated endosome formation causes membrane translocation of p67phox and p40phox that requires recruitment and activation of p38 MAPK, Rab5a, and phosphatidylinositol 3-kinase in human neutrophils (2008), J. Immunol., 180, 8192-8203.
[Lau 2008] Lau, C.; Wang, X.; Song, L.; North, M.; Wiehler, S.; Proud, D.; Chow, C.W. Syk associates with clathrin and mediates phosphatidylinositol 3-kinase activation during human rhinovirus internalization (2008), J. Immunol., 180, 870-880.
[Ayral-Kaloustian 2009] Ayral-Kaloustian, S.; Gu, J.; Lucas, J.; Cinque, M.; Gaydos, C.; Zask, A.; Chaudhary, I.; Wang, J.; Di, L.; Young, M.; Ruppen, M.; Mansour, T.S.; Gibbons, J.J.; Yu, K. Hybrid inhibitors of phosphatidylinositol 3-kinase (PI3K) and the mammalian target of rapamycin (mTOR): design, synthesis, and superior antitumor activity of novel wortmannin-rapamycin conjugates (2009), J. Med. Chem., 53, 452-459.
[Pereira 2008] Pereira, R.I.; Leitner, J.W.; Erickson, C.; Draznin, B. Pioglitazone acutely stimulates adiponectin secretion from mouse and human adipocytes via activation of the phosphatidylinositol 3-kinase (2008), Life Sci., 83, 638-643.
[Itakura 2008] Itakura, E.; Kishi, C.; Inoue, K.; Mizushima, N. Beclin 1 forms two distinct phosphatidylinositol 3-kinase complexes with mammalian Atg14 and UVRAG (2008), Mol. Biol. Cell, 19, 5360-5372.
[Fernandes 2009] Fernandes, A.F.; Bian, Q.; Jiang, J.K.; Thomas, C.J.; Taylor, A.; Pereira, P.; Shang, F. Proteasome inactivation promotes p38 mitogen-activated protein kinase-dependent phosphatidylinositol 3-kinase activation and increases interleukin-8 production in retinal pigment epithelial cells (2009), Mol. Biol. Cell, 20, 3690-3699.
[Hu 2008] Hu, J.; Xia, X.; Cheng, A.; Wang, G.; Luo, X.; Reed, M.F.; Fojo, T.; Oetting, A.; Gong, J.; Yen, P.M. A peptide inhibitor derived from p55PIK phosphatidylinositol 3-kinase regulatory subunit: a novel cancer therapy (2008), Mol. Cancer Ther., 7, 3719-3728.
[Akashi 2009] Akashi, T.; Yamori, T. Proteomic analysis of phosphoproteins sensitive to a phosphatidylinositol 3-kinase inhibitor, ZSTK474, by using SELDI-TOF MS (2009), Proteome Sci., 7, 14.
[Marwick 2010] Marwick, J.A.; Chung, K.F.; Adcock, I.M. Phosphatidylinositol 3-kinase isoforms as targets in respiratory disease (2010), Ther. Adv. Respir. Dis., 2009, 1-16.
[Chan 2009] Chan, G.; Bivins-Smith, E.R.; Smith, M.S.; Yurochko, A.D. NF-kappaB and phosphatidylinositol 3-kinase activity mediates the HCMV-induced atypical M1/M2 polarization of monocytes (2009), Virus Res., 144, 329-333.
[Karam 2012] Karam, M.; Lassarre, C.; Legay, C.; Ricort, J.M. Phosphatidylinositol 3-kinase and protein kinase D1 specifically cooperate to negatively regulate the insulin-like growth factor signaling pathway (2012), Biochim. Biophys. Acta, 1823, 558-569.
[Zheng 2010] Zheng, W.; Gorre, N.; Shen, Y.; Noda, T.; Ogawa, W.; Lundin, E.; Liu, K. Maternal phosphatidylinositol 3-kinase signalling is crucial for embryonic genome activation and preimplantation embryogenesis (2010), EMBO Rep., 11, 890-895.
[Wu 2010b] Wu, Y.; Tan, H.; Shui, G.; Bauvy, C.; Huang, Q.; Wenk, M.; Ong, C.; Codogno, P.; Shen, H. Dual role of 3-methyladenine in modulation of autophagy via different temporal patterns of inhibition on class I and III phosphoinositide 3-kinase (2010), J. Biol. Chem., 285, 10850-10861.
[Venkatareddy 2016] Venkatareddy, M.; Verma, R.; Kalinowski, A.; Patel, S.R.; Shisheva, A.; Garg, P. Distinct requirements for vacuolar protein sorting 34 downstream effector phosphatidylinositol 3-phosphate 5-kinase in podocytes versus proximal tubular cells (2016), J. Am. Soc. Nephrol., 27, 2702-2719.
[Mirzaa 2015] Mirzaa, G.M.; Conti, V.; Timms, A.E.; Smyser, C.D.; Ahmed, S.; Carter, M.; Barnett, S.; Hufnagel, R.B.; Goldstein, A.; Narumi-Kishimoto, Y.; Olds, C.; Collins, S.; Johnston, K.; Deleuze, J.F.; Nitschke, P.; Friend, K.; Harris, C.; Goetsch, A.; Martin, B.; Boyle, E.A.; Parrini, E.; Mei, D.; Tattini, L.; Slavotinek, A.; Blair, E.; Barnett, C.; Shendure, J.; Chelly, J.; Dobyns, W.B.; Guerrini, R. Characterisation of mutations of the phosphoinositide-3-kinase regulatory subunit, PIK3R2, in perisylvian polymicrogyria: a next-generation sequencing study (2015), Lancet Neurol., 14, 1182-1195.
[Burrows 2016] Burrows, N.; Williams, J.; Telfer, B.A.; Resch, J.; Valentine, H.R.; Fitzmaurice, R.J.; Eustace, A.; Irlam, J.; Rowling, E.J.; Hoang-Vu, C.; West, C.M.; Brabant, G.; Williams, K.J. Phosphatidylinositide 3-kinase (PI3K) and PI3K-related kinase (PIKK) activity contributes to radioresistance in thyroid carcinomas (2016), Oncotarget, 7, 63106-63123.
[Backer 2016] Backer, J.M. The intricate regulation and complex functions of the Class III phosphoinositide 3-kinase Vps34 (2016), Biochem. J., 473, 2251-2271 .